Nebivolol
Rattus norvegicus, Comparative Toxicogenomics Database, MeSH D000068577

Nebivolol results in increased expression of protein:
- Ar, Nos3 (PMID 19962728)

Nebivolol binds to protein:
- Adrb1 (PMID 2462161)

Interactions in context:
- Nebivolol inhibits the reaction [CGP 12177 binds to ADRB1 protein] (PMID 2462161)
- Nebivolol inhibits the reaction [Dihydroalprenolol binds to ADRB1 protein] (PMID 2462161)
- Nebivolol inhibits the reaction [AGT protein affects the localization of NCF2 protein] (PMID 16940222)
- Nebivolol inhibits the reaction [AGT protein results in decreased expression of VASP protein] (PMID 16940222)
- Nebivolol inhibits the reaction [AGT protein results in increased expression of CYBA mRNA] (PMID 16940222)
- Nebivolol inhibits the reaction [AGT protein results in increased expression of CYBB mRNA] (PMID 16940222)
- Nebivolol inhibits the reaction [AGT protein results in increased expression of NCF1 mRNA] (PMID 16940222)
- Nebivolol inhibits the reaction [AGT protein results in increased expression of NCF2 protein] (PMID 16940222)
- Nebivolol inhibits the reaction [AGT protein results in increased expression of NOX1 protein] (PMID 16940222)
- Nebivolol inhibits the reaction [AGT protein results in increased expression of RAC1 protein] (PMID 16940222)
- Nebivolol promotes the reaction [Alendronate inhibits the reaction [Methylprednisolone results in increased secretion of ALPL protein]] (PMID 30291735)
- Nebivolol inhibits the reaction [Cadmium results in decreased expression of BCL2 mRNA] (PMID 29408764)
- [Nebivolol co-treated with Alendronate] inhibits the reaction [Methylprednisolone results in decreased secretion of BGLAP protein] (PMID 30291735)
- Nebivolol promotes the reaction [Alendronate inhibits the reaction [Methylprednisolone results in decreased activity of CAT protein]] (PMID 30291735)
- Nebivolol inhibits the reaction [Cadmium results in increased expression of GPT protein] (PMID 29408764)
- Nebivolol inhibits the reaction [Cadmium results in increased expression of NOS2 protein] (PMID 29408764)
- [Nebivolol co-treated with Flutamide] results in increased expression of NOS3 protein (PMID 19962728)
- Nebivolol inhibits the reaction [Cadmium results in decreased expression of NOS3 protein] (PMID 29408764)
- Nebivolol inhibits the reaction [Nitric Oxide deficiency results in increased expression of REN protein] (PMID 12806161)
- Nebivolol inhibits the reaction [Daunorubicin results in decreased secretion of SOD2 protein] (PMID 18194856)
- Nebivolol inhibits the reaction [Cadmium results in increased expression of TNF mRNA] (PMID 29408764)
- Nebivolol inhibits the reaction [Daunorubicin results in increased expression of TNNT2 protein] (PMID 18194856)
- Nebivolol inhibits the reaction [Phorbol Esters results in decreased phosphorylation of VASP protein] (PMID 16940222)

Effects on cell and tissue processes:
- Nebivolol promotes the reaction [Alendronate inhibits the reaction [Methylprednisolone results in increased 4-hydroxyproline biosynthetic process]], in Femur (PMID 30291735)
- Nebivolol promotes the reaction [Alendronate inhibits the reaction [Methylprednisolone results in decreased calcium ion homeostasis]], in Serum (PMID 30291735)
- Nebivolol promotes the reaction [Alendronate inhibits the reaction [[Methylprednisolone results in decreased calcium ion homeostasis] which results in increased abundance of Calcium]], in Serum (PMID 30291735)
- [Nebivolol co-treated with Alendronate] inhibits the reaction [Methylprednisolone results in increased glutathione metabolic process], in Femur (PMID 30291735)
- [Nebivolol co-treated with Alendronate] inhibits the reaction [[Methylprednisolone results in increased glutathione metabolic process] which results in decreased abundance of Glutathione], in Femur (PMID 30291735)
- Nebivolol results in increased glutathione metabolic process, in Femur (PMID 30291735)
- [Nebivolol results in increased glutathione metabolic process] which results in increased abundance of Glutathione, in Femur (PMID 30291735)
- Nebivolol inhibits the reaction [[Cadmium results in increased lipid oxidation] which results in increased abundance of Malondialdehyde], in Liver (PMID 29408764)
- Nebivolol promotes the reaction [Alendronate inhibits the reaction [Methylprednisolone results in increased lipid oxidation]], in Femur (PMID 30291735)
- Nebivolol promotes the reaction [Alendronate inhibits the reaction [[Methylprednisolone results in increased lipid oxidation] which results in increased abundance of Malondialdehyde]], in Femur (PMID 30291735)
- Nebivolol promotes the reaction [Alendronate inhibits the reaction [Methylprednisolone results in increased negative regulation of glutathione peroxidase activity]], in Femur (PMID 30291735)
- [Nebivolol co-treated with Alendronate] inhibits the reaction [Methylprednisolone results in increased negative regulation of superoxide dismutase activity], in Femur (PMID 30291735)
- [Nebivolol co-treated with Alendronate] inhibits the reaction [Methylprednisolone results in decreased phosphate ion homeostasis], in Serum (PMID 30291735)
- [Nebivolol co-treated with Alendronate] inhibits the reaction [[Methylprednisolone results in decreased phosphate ion homeostasis] which results in decreased abundance of Phosphorus], in Serum (PMID 30291735)
- Nebivolol results in increased positive regulation of superoxide dismutase activity, in Femur (PMID 30291735)
